S-adenosyl-L-methionine biosynthesis in Chlorobium phaeobacteroides (strain DSM 266 / SMG 266 / 2430)

Class: Amino-acid biosynthesis

Sub-pathway: S-adenosyl-L-methionine from L-methionine
Step 1 of 1: S-adenosylmethionine synthase, gene metK (Cpha266_0922), UniProt A1BEZ3, EC 2.5.1.6
  L-methionine + ATP + H2O = S-adenosyl-L-methionine + phosphate + diphosphate [RHEA:21080]
  Cofactors: Mg(2+), K(+)
  Location: Cytoplasm
  Evidence for the pathway: by sequence model
